Curated chemical-gene interactions, Comparative Toxicogenomics Database
Organism: Homo sapiens

The compound results in decreased activity of protein:
- IL6 (PMID 19401270)

Interactions in context:
- the compound inhibits the reaction [Omeprazole results in increased activity of AHR protein] (PMID 21861773)
- [RTKI cpd co-treated with the compound] results in decreased phosphorylation of ERBB2 protein (PMID 18618485)
- the compound inhibits the reaction [IL6 protein results in increased expression of KLK3 mRNA] (PMID 11410519)

Compound: AG-879 (MeSH C081020)
